Curated chemical-gene interactions, Comparative Toxicogenomics Database
Organism: Oncorhynchus mykiss

The compound results in increased expression of mRNA:
- CBLN4, DNTT, MT1A, SERPING1 (PMID 20596552)

The compound results in decreased expression of mRNA:
- APOA1, ATP1A1 (PMID 20596552)

Compound: cadmium sulfate (MeSH C037123)
